Therapeutic targets along the purine metabolic pathway
Pathophysiological roles for purines: adenosine, caffeine and urate. Micaela Morelli, et al. Prog Brain Res. ;183:183-208. PMC3102301, F3

Therapeutic targets along the purine metabolic pathway. Adenosine A2A antagonists (including caffeine) and urate have emerged as realistic candidate neuroprotectants. In humans the enzymatic metabolism of purines such as adenosine ends with urate due to multiple mutations within the urate oxidase gene during primate evolution (see text). The schematic suggests a possible homeostatic mechanism linking an adenosinergic neurodegenerative influence with an offsetting neuroprotective influence of urate.
